Ginsenoside Rf (cpd05841) in ModelSEED biochemistry

formula C42H72O14, charge 0, mass 800.0; SMILES CC(C)=CCCC(C)(O)[C@H]1CC[C@]2(C)[C@@H]1[C@H](O)C[C@@H]1[C@@]3(C)CC[C@H](O)C(C)(C)[C@@H]3[C@@H](O[C@@H]3O[C@H](CO)[C@@H](O)[C@H](O)[C@H]3O[C@@H]3O[C@H](CO)[C@@H](O)[C@H](O)[C@H]3O)C[C@]12C; InChIKey UZIOUZHBUYLDHW-XUBRWZAZSA-N

KEGG C08945; MetaCyc CPD-15441

Consumed in:
- H2O + Ginsenoside Rf => D-Glucose + ginsenoside Rh1 (rxn40494)
- 2 H2O + Ginsenoside Rf => 2 D-Glucose + Protopanaxatriol (rxn42748)